Possible Homo sapiens genes, matched automatically to the figure's text: RIPK3, MLKL, FADD, RIPK1, TRADD, TRAF2, TRAF1

Caption: TNFα signaling is mediated by two isoforms of the cytokine and two receptor subtypes. sTNFα can interact with TNFR1 to mediate either pro-inflammatory or pro-death signaling. Pro-death signaling occurs through recruitment of FADD and RIPK1, which can either lead to necroptosis trough RIPK3 and MLKL activation, or apoptosis through caspase8 and caspase 3 activation. Pro-inflammatory signaling occurs through TRAF2 activation of P38, JNK, or ERK MAPKs, or NFκB. Alternatively, tmTNFα can interact with TNFR2 to mediate pro-homeostatic or pro-inflammatory signaling through TRAF1, cIAPs 1 and 2, and TRAF2. This pathway can be mediated by activation of MAPKs, NFκB, or Akt. This figure was made using BioRender.
Paper: TNFα in MS and Its Animal Models: Implications for Chronic Pain in the Disease. Aislinn D. Maguire, et al. Front Neurol. 2021;12:780876. PMC8686517, F1
Pathway figure: TNFA in MS and Its Animal Models: Implications for Chronic Pain in the Disease
